Organism: Homo sapiens
Source: DisGeNet, disease

Members (3):
CSF3R, ETNK1, SETBP1

Category: Leukemia, Myeloid, Chronic, Atypical, BCR-ABL Negative